diacerein
Homo sapiens, Comparative Toxicogenomics Database, MeSH C025292

Diacerein results in increased expression of mRNA:
- ACAN, COL2A1 (PMID 18321735)

Diacerein results in decreased expression of mRNA:
- COL1A1 (PMID 18321735)

Interactions in context:
- diacerein inhibits the reaction [IL1B protein results in decreased expression of ACAN mRNA] (PMID 18321735)
- diacerein inhibits the reaction [IL1B protein results in decreased expression of BAX protein] (PMID 34697729)
- diacerein inhibits the reaction [IL1B protein results in increased expression of BCL2 protein] (PMID 34697729)
- diacerein inhibits the reaction [IL1B protein results in decreased expression of CASP3 protein modified form] (PMID 34697729)
- diacerein inhibits the reaction [IL1B protein results in increased expression of COL1A1 mRNA] (PMID 18321735)
- diacerein inhibits the reaction [IL1B protein results in decreased expression of COL2A1 mRNA] (PMID 18321735)
- diacerein inhibits the reaction [IL1B protein results in increased expression of CXCL8 protein] (PMID 34697729)
- diacerein inhibits the reaction [IL1B protein results in increased expression of IL6 protein] (PMID 34697729)
- diacerein inhibits the reaction [IL1B protein results in increased expression of TNF protein] (PMID 34697729)

Effects on cell and tissue processes:
- diacerein inhibits the reaction [IL1B protein results in increased negative regulation of fibroblast apoptotic process], in Synoviocytes, Cells, Cultured (PMID 34697729)
- diacerein inhibits the reaction [IL1B protein results in increased positive regulation of fibroblast proliferation], in Synoviocytes, Cells, Cultured (PMID 34697729)
